A compound

Properties
Formula: C21H32O
Exact mass: 300.2453
Mol weight: 300.48

Name of this compound: 17-Ethynyl-5alpha-androstan-17beta-ol
KEGG compound C15431
Also called: 5alpha,17alpha-Pregn-20-yn-17beta-ol

Cross-references
PubChem: 17396428
NIKKAJI: J2.794.458B
